Candidate Homo sapiens genes, from OCR of the figure and alias matching: AHR, KEAP1, ARNT, MAL

Caption: Multitargeted modulation of estrogen carcinogenesis by botanicals. Estrogen carcinogenesis involves numerous pathways: (1) Hormonal (); estrogen binds to ERα, which activates EREs to increase proliferation. (2) Chemical (, ); the aryl hydrocarbon receptor (AhR) is activated by AhR agonists, which increases P450 1A1 (benign pathway) and P450 1B1 (genotoxic pathway). Additionally, Nrf2-secondMaf binding to the antioxidant response element (ARE) increases NQO1 and phase II enzymes that detoxify genotoxic estrogen o-quinones, which initiate genotoxicity through DNA adducts and ROS produced from redox cycling between the catechol and estrogen-o-quinones. (3) Inflammatory (); inflammatory biomarkers, such as cytokines, increase aromatase expression, thus, increasing estrogen and feeding both the chemical and hormonal pathway. Cytokines, derived from chronic inflammation, macrophages or adipocytes, reportedly suppress P450 1A1, yet increase P450 1B1, most likely through the inflammatory mediator NF-κB. Cytokines also increase expression of genes (i.e., NF-κB, iNOS, COX-2) in epithelial and malignant cells that are often overexpressed in breast cancer patients. (4) Epigenetic (); epigenetic events through ERα inhibit expression of P450 1A1 by encouraging hypermethylation of its promoter, whereas having no significant effect on P450 1B1 expression. Green arrows represent potential positive effects of botanicals, whereas red arrows represent negative effects in each pathway.
Paper: Botanicals and Their Bioactive Phytochemicals for Women’s Health. Birgit M. Dietz, et al. Pharmacol Rev. 2016 Oct;68(4):1026-1073. PMC5050441, F33
Pathway figure: Multitargeted modulation of estrogen carcinogenesis by botanicals
